Altretamine
Drosophila melanogaster, Comparative Toxicogenomics Database, MeSH D006585

Altretamine results in increased mutagenesis of gene:
- w (PMID 7968576)
